MNXR112392: 2'''-acetyl-6'''-hydroxyneomycin-C hydrolase (acetate-forming)

Reaction: 6'''-deamino-6'''-hydroxyneomycin C + acetate = 2'''-acetyl-6'''-hydroxyneomycin C + H2O
Mass and charge balanced.
Compounds:
- 6'''-deamino-6'''-hydroxyneomycin C (MNXM10351; chebi:65031), C23H50N5O14, charge 5, SMILES [NH3+]C[C@H]1O[C@H](O[C@H]2[C@H](O[C@@H]3O[C@H](CO)[C@@H](O[C@H]4O[C@H](CO)[C@@H](O)[C@H](O)[C@H]4[NH3+])[C@H]3O)[C@@H](O)[C@H]([NH3+])C[C@@H]2[NH3+])[C@H]([NH3+])[C@@H](O)[C@@H]1O
- acetate (MNXM26; chebi:30089), C2H3O2, charge -1, SMILES CC(=O)[O-]
- 2'''-acetyl-6'''-hydroxyneomycin C (MNXM9732; chebi:65030), C25H51N5O15, charge 4, SMILES CC(=O)N[C@H]1[C@@H](O[C@H]2[C@@H](O)[C@H](O[C@@H]3[C@@H](O)[C@H]([NH3+])C[C@H]([NH3+])[C@H]3O[C@H]3O[C@H](C[NH3+])[C@@H](O)[C@H](O)[C@H]3[NH3+])O[C@@H]2CO)O[C@H](CO)[C@@H](O)[C@@H]1O
- H2O (WATER; mnx:WATER), H2O, charge 0, SMILES [H]O[H]
EC numbers: 3.5.1.-; 3.5.1.113 (2'''-acetyl-6'''-hydroxyneomycin C deacetylase)

The same reaction in each source database:
- KEGG R08901 (2'''-acetyl-6'''-hydroxyneomycin-C hydrolase (acetate-forming)): 2'''-N-Acetyl-6'''-deamino-6'''-hydroxyneomycin C + H2O <=> 6'''-Deamino-6'''-hydroxyneomycin C + Acetate
- MetaCyc RXN-13177: 2'''-acetyl-6'''-deamino-6'''-hydroxyneomycin C + H2O => 6'''-deamino-6'''-hydroxyneomycin C + acetate
- Rhea 34051: 2'''-acetyl-6'''-hydroxyneomycin C + H2O = 6'''-deamino-6'''-hydroxyneomycin C + acetate
- ModelSEED rxn15855 (2'''-N-acetyl-6'''-deamino-6'''-hydroxyneomycin C acetylhydrolase; 2'''-N-acetyl-6'''-deamino-6'''-hydroxyneomycin-C amidohydrolase; 2'''-acetyl-6'''-hydroxyneomycin C deacetylase; 2'''-acetyl-6'''-hydroxyneomycin-C hydrolase (acetate-forming); R08901): H2O + 2'''-N-Acetyl-6'''-deamino-6'''-hydroxyneomycin C = Acetate + 6'''-Deamino-6'''-hydroxyneomycin C
